Sik3 (MGI:MGI:2446296)
Organism: Mus musculus
Type: Gene Ontology causal activity model

Annotated activities:
- Sik3 acts causally upstream of or within multicellular organism growth [PMID 22318228]
- Sik3 acts causally upstream of or within regulation of protein localization [PMID 22318228]
- Sik3 acts causally upstream of or within limb morphogenesis [PMID 22318228]
- Sik3 acts causally upstream of or within cartilage development involved in endochondral bone morphogenesis [PMID 22318228]
- Sik3 acts causally upstream of or within endochondral ossification [PMID 22318228]
- Sik3 acts causally upstream of or within skeletal system morphogenesis [PMID 22318228]
- Sik3 has protein binding; input Hdac4 [PMID 22318228]
Other statements:
- Sik3 (located in cytoplasm (part of chondrocyte)) [PMID 22318228]